Organism: Homo sapiens
Source: UniProt family, family

Members (14):
1. MT-RNR2, MTRNR2L1, MTRNR2L10, MTRNR2L11, MTRNR2L12, MTRNR2L13, MTRNR2L2, MTRNR2L3, MTRNR2L4, MTRNR2L5, MTRNR2L6, MTRNR2L7, MTRNR2L8, MTRNR2L9

Category: Humanin